TAp73-Mediated the Activation of C-Jun N-Terminal Kinase Enhances Cellular Chemosensitivity to Cisplatin in Ovarian Cancer Cells
TAp73-Mediated the Activation of C-Jun N-Terminal Kinase Enhances Cellular Chemosensitivity to Cisplatin in Ovarian Cancer Cells. Pingde Zhang, et al. PLoS One. 2012;7(8):e42985. PMC3416758, F7

DNA damage agent, cisplatin induces TAp73 accumulation and the subsequent up-regulation of its pro-apoptotic target genes to induce cell apoptosis. Simultaneously, up-regulation of TAp73 target gene, GADD45α activates the JNK apoptotic pathway via its interaction with MEKK4/MTK1 to induce apoptosis.

Automatic matches of the figure's words to Homo sapiens gene names (unchecked): BAX, FOS, ATF2
